MNXR183976: reaction in the MetaNetX namespace

Reaction: a reduced two electron carrier + 5,6-Epoxy-18R-HEPE = resolvin E2 + Acceptor
Not balanced or not checked.

The same reaction in each source database:
- ModelSEED rxn41320: 5,6-Epoxy-18R-HEPE + Donor-H2 = Resolvin E2 + Acceptor
